N-Phosphotaurocyamine (cpd02015) in ModelSEED biochemistry

formula C3H8N3O6PS, charge -2, mass 245.0; SMILES [NH2+]=C(NCCS(=O)(=O)[O-])NP(=O)([O-])[O-]; InChIKey JOYGYOHHMWVUFM-UHFFFAOYSA-L

Synonyms: 2-{[iminio(phosphonatoamino)methyl]amino}ethanesulfonate; N(omega)-Phosphotaurocyamine; N(omega)-phosphotaurocyamine; N-phosphonatotaurocyamine dianion; Nomega-phosphotaurocyamine; Taurocyamine phosphate; [phosphonoamino-(2-sulfoethylamino)methylene]ammonium; taurocyamine phosphate

KEGG C03149; MetaCyc CPD-12603; ChEBI 57838

Formed in:
- ATP + Taurocyamine <=> ADP + H+ + N-Phosphotaurocyamine (rxn02685, EC 2.7.3.4)
- H2O + ATP + Hypotaurocyamine <=> ADP + 3 H+ + N-Phosphotaurocyamine (rxn02769, EC 2.7.3.6)